Type: small molecule
Organism: Homo sapiens

Targets:
- [this small molecule] up-regulates the quantity of 10-formyltetrahydrofolate(2-) (small molecule) as its precursor. PMID 18767138

Regulator: (6R)-5,10-methenyltetrahydrofolate
Identifier: CHEBI:57455